Text mining of the figure suggests these Homo sapiens genes: C6, C1QB, C3, C8B, C9, C5, C7, C2, CR1, C8G, CAPG, C8A, C1QA

Caption: The complement system is activated through three distinct pathways: the classical pathway, the mannose binding lectin pathway, and the alternative pathway. Activation through the classical and mannose binding lectin pathways causes cleavage of the protein C4, and fixation of C4d (a fragment of C4) to nearby tissues. Activation through all pathways leads to cleavage of C3. The cleavage of C3 generates a soluble fragment (C3a) and a tissue bound fragment (C3b). Further proteolysis of C3b generates iC3b and finally C3d. Full activation of the complement system also generates C5a and C5b-9, important mediators of tissue inflammation and injury.
Paper: Complement in Kidney Disease: Core Curriculum 2015. Joshua M. Thurman. Am J Kidney Dis. ;65(1):156-168. PMC4272665, F1
Pathway figure: Complement in Kidney Disease: Core Curriculum 2015
